MNXR117317: 3'-iodothyronamine deiodinase

Reaction: iodide + Acceptor + thyronamine = a reduced two electron carrier + 3'-iodothyronamine
Not balanced or not checked.
Compounds:
- iodide (MNXM1371248; chebi:16382), I, charge -1, SMILES [I-]
- Acceptor (MNXM8975; keggC:C00028)
- thyronamine (MNXM9157; chebi:233334), C14H16NO2, charge 1, SMILES [NH3+]CCC1=CC=C(OC2=CC=C(O)C=C2)C=C1
- a reduced two electron carrier (MNXM36; metacycM:Donor-H2), H4*, charge 0, SMILES [H][*]([H])([H])[H]
- 3'-iodothyronamine (MNXM8083; chebi:233339), C14H15INO2, charge 1, SMILES [NH3+]CCC1=CC=C(OC2=CC=C(O)C(I)=C2)C=C1

The same reaction in each source database:
- MetaCyc RXN-12050 (3'-iodothyronamine deiodinase): 3'-iodothyronamine + a reduced two electron carrier => thyronamine + an oxidized electron carrier + iodide + H+
- ModelSEED rxn22356 (3'-iodothyronamine deiodinase; RXN-12050.c): 3'-iodothyronamine + Donor-H2 = H+ + I- + Acceptor + T0AM
